Organism: Homo sapiens
EC: 2.5.1.91
Specific function: Supplies decaprenyl diphosphate, the precursor for the side chain of the isoprenoid quinones ubiquinone-10.

## Pathways
Terpenoid backbone biosynthesis (map00900); ubiquinone biosynthesis

## Associated metabolites
Farnesyl pyrophosphate; Isopentenyl pyrophosphate; Pyrophosphate; all-trans-Decaprenyl diphosphate

## Gene Ontology
Biological process: regulation of body fluid levels; ubiquinone biosynthetic process; isoprenoid biosynthetic process; protein heterotetramerization
Cellular component: mitochondrion; cytoplasm
Molecular function: protein heterodimerization activity; trans-octaprenyltranstransferase activity; trans-hexaprenyltranstransferase activity

Protein: Decaprenyl-diphosphate synthase subunit 2 (gene PDSS2, UniProt Q86YH6, HMDBP11709, locus 6q21); also called All-trans-decaprenyl-diphosphate synthase subunit 2, Candidate tumor suppressor protein, Decaprenyl pyrophosphate synthase subunit 2